ModelSEED model template for fungi. Each reaction is followed by the functional roles that bring it into a model.

two linked disacharide tripeptide murein units (uncrosslinked, middle of chain) <=> H2O + 2 N-Acetyl-D-glucosamine(anhydrous)N-Acetylmuramyl-tripeptide (rxn08939; gapfilling)
2 H+ + three disacharide linked murein units (tetrapeptide crosslinked tetrapeptide (A2pm->D-ala), one uncrosslinked tetrapaptide) (middle of chain) <=> N-Acetyl-D-glucosamine(anhydrous)N-Acetylmuramyl-tetrapeptide + two disacharide linked murein units, tetrapeptide corsslinked tetrapeptide (A2pm->D-ala) (middle of chain) (rxn08940; gapfilling)
H2O + D-mannose-6-phosphate <=> Phosphate + D-Mannose (rxn08948; gapfilling)
H2O + dIMP <=> Phosphate + Deoxyinosine (rxn09010; gapfilling)
H2O + dITP <=> Phosphate + H+ + dIDP (rxn09011; gapfilling)
H2O + dATP <=> PPi + H+ + dAMP (rxn09013; gapfilling)
H2O + GTP <=> Guanosine + Triphosphate (rxn09016; gapfilling)
core oligosaccharide lipid A + (O16 antigen)x4 undecaprenyl diphosphate <=> Bactoprenyl diphosphate + (O16 antigen)x4 core oligosaccharide lipid A (rxn09021; gapfilling)
2 O16 antigen undecaprenyl diphosphate <=> H+ + Bactoprenyl diphosphate + (O16 antigen)x2 undecaprenyl diphosphate (rxn09022; gapfilling)
(O16 antigen)x2 undecaprenyl diphosphate + O16 antigen undecaprenyl diphosphate <=> H+ + Bactoprenyl diphosphate + (O16 antigen)x3 undecaprenyl diphosphate (rxn09023; gapfilling)
(O16 antigen)x3 undecaprenyl diphosphate + O16 antigen undecaprenyl diphosphate <=> H+ + Bactoprenyl diphosphate + (O16 antigen)x4 undecaprenyl diphosphate (rxn09024; gapfilling)
Acetyl-CoA + rhamanosyl-N-acetylglucosamyl-undecaprenyl diphosphate <=> CoA + O-acetyl-rhamanosyl-N-acetylglucosamyl-undecaprenyl diphosphate (rxn09025; gapfilling)
UDP-D-galacto-1,4-furanose + glucosyl-O-acetyl-rhamanosyl-N-acetylglucosamyl-undecaprenyl diphosphate <=> UDP + H+ + galactofuranosyl-glucosyl-O-acetyl-rhamanosyl-N-acetylglucosamyl-undecaprenyl diphosphate (rxn09027; gapfilling)
UDP-glucose + O-acetyl-rhamanosyl-N-acetylglucosamyl-undecaprenyl diphosphate <=> UDP + H+ + glucosyl-O-acetyl-rhamanosyl-N-acetylglucosamyl-undecaprenyl diphosphate (rxn09028; gapfilling)
UDP-glucose + galactofuranosyl-glucosyl-O-acetyl-rhamanosyl-N-acetylglucosamyl-undecaprenyl diphosphate <=> UDP + H+ + O16 antigen undecaprenyl diphosphate (rxn09029; gapfilling)
Octadecenoyl-CoA <=> H+ + (2E)-Octadecenoyl-CoA (rxn09038; gapfilling)
S-Adenosyl-L-methionine + 2-Octaprenyl-6-methoxy-1,4-benzoquinol <=> S-Adenosyl-homocysteine + H+ + 2-Octaprenyl3-methyl-6-methoxy- 1,4-benzoquinol (rxn09039; gapfilling)
0.5 O2 + 2-Octaprenyl3-methyl-6-methoxy- 1,4-benzoquinol <=> 2-Octaprenyl-3-methyl-5-hydroxy-6-methoxy-1,4-benzoquinol (rxn09040; gapfilling)
3 H2O + 2 ATP + NAD + 2-Octaprenyl3-methyl-6-methoxy- 1,4-benzoquinol <=> NADH + 2 ADP + 2 Phosphate + 3 H+ + 2-Octaprenyl-3-methyl-5-hydroxy-6-methoxy-1,4-benzoquinol (rxn09041; gapfilling)
H2O + 1,2-didodecanoyl-sn-glycerol 3-phosphate <=> Phosphate + H+ + 1,2-Diacyl-sn-glycerol didodecanoyl (rxn09062; gapfilling)
H2O + 1,2-ditetradecanoyl-sn-glycerol 3-phosphate <=> Phosphate + H+ + 1,2-Diacyl-sn-glycerol ditetradecanoyl (rxn09063; gapfilling)
H2O + 1,2-ditetradec-7-enoyl-sn-glycerol 3-phosphate <=> Phosphate + H+ + 1,2-Diacyl-sn-glycerol ditetradec-7-enoyl (rxn09064; gapfilling)
H2O + 1,2-dihexadecanoyl-sn-glycerol 3-phosphate <=> Phosphate + H+ + 1,2-Diacyl-sn-glycerol dihexadecanoyl (rxn09065; gapfilling)
H2O + 1,2-dihexadec-9-enoyl-sn-glycerol 3-phosphate <=> Phosphate + H+ + 1,2-Diacyl-sn-glycerol dihexadec-9-enoyl (rxn09066; gapfilling)
H2O + 1,2-dioctadecanoyl-sn-glycerol 3-phosphate <=> Phosphate + H+ + 1,2-Diacyl-sn-glycerol dioctadecanoyl (rxn09067; gapfilling)
H2O + 1,2-dioctadec-11-enoyl-sn-glycerol 3-phosphate <=> Phosphate + H+ + 1,2-Diacyl-sn-glycerol dioctadec-11-enoyl (rxn09068; gapfilling)
3-phosphoadenylylsulfate + glutaredoxin (reduced) <=> Adenosine 3-5-bisphosphate + H+ + Sulfite + glutaredoxin (oxidized) (rxn09069; gapfilling)
NAD + Pyridoxine phosphate <=> NADH + Pyridoxal phosphate + H+ (rxn09071; gapfilling)
NAD + 4-(Phosphonooxy)-threonine + 1-deoxy-D-xylulose5-phosphate <=> 2 H2O + NADH + Phosphate + CO2 + H+ + Pyridoxine phosphate (rxn09072; gapfilling)
kdo2-lipid a + phosphatidylethanolamine dihexadec-9enoyl <=> 1,2-Diacyl-sn-glycerol dihexadec-9-enoyl + phosphoethanolamine KDO(2)-lipid (A) (rxn09082; gapfilling)
kdo2-lipid a + phosphatidylethanolamine dioctadec-11-enoyl <=> 1,2-Diacyl-sn-glycerol dioctadec-11-enoyl + phosphoethanolamine KDO(2)-lipid (A) (rxn09083; gapfilling)
6 H2O + Phytate <=> 6 Phosphate + L-Inositol (rxn09119; gapfilling)
Succinate + Propionyl-CoA <=> Succinyl-CoA + Propionate (rxn09174; gapfilling)
1.5 O2 + ProtoporphyrinogenIX <=> 3 H2O + Protoporphyrin (rxn09179; gapfilling)
H2O + L-Threonine phosphate <=> Phosphate + L-Threonine (rxn09212; gapfilling)
2 O2 + Ubiquinol-8 <=> 2 H+ + 2 O2- + Ubiquinone-8 (rxn09219; gapfilling)
2 O2 + Menaquinol 8 <=> 2 H+ + 2 O2- + Menaquinone 8 (rxn09220; gapfilling)
ATP + Ribose 1-phosphate <=> ADP + H+ + Ribose 1,5-bisphosphate (rxn09221; gapfilling)
H2O + ribose-5-phosphate <=> Phosphate + D-Ribose (rxn09222; gapfilling)
ADP + glutaredoxin (reduced) <=> H2O + dADP + glutaredoxin (oxidized) (rxn09231; gapfilling)
GDP + glutaredoxin (reduced) <=> H2O + dGDP + glutaredoxin (oxidized) (rxn09232; gapfilling)
CDP + glutaredoxin (reduced) <=> H2O + dCDP + glutaredoxin (oxidized) (rxn09233; gapfilling)
UDP + glutaredoxin (reduced) <=> H2O + dUDP + glutaredoxin (oxidized) (rxn09234; gapfilling)
ATP + flavodoxin (reduced) <=> H2O + dATP + flavodoxin (oxidized) (rxn09235; gapfilling)
GTP + flavodoxin (reduced) <=> H2O + dGTP + flavodoxin (oxidized) (rxn09236; gapfilling)
CTP + flavodoxin (reduced) <=> H2O + dCTP + flavodoxin (oxidized) (rxn09237; gapfilling)
UTP + flavodoxin (reduced) <=> H2O + dUTP + flavodoxin (oxidized) (rxn09238; gapfilling)
ATP + L-Serine + 2 H+ <=> PPi + L-seryl-AMP (rxn09245; gapfilling)
Tetradecenoyl-CoA <=> H+ + (2E)-Tetradecenoyl-CoA (rxn09288; gapfilling)
H2O + UDP-N-acetyl-D-galactosamine <=> 2 H+ + UMP + N-Acetyl-D-galactosamine 1-phosphate (rxn09340; gapfilling)
H2O + UDP-galactose <=> 2 H+ + UMP + D-Galactose 1-phosphate (rxn09348; gapfilling)
NAD + UDPglucuronate <=> NADH + CO2 + UDP-4-keto-pyranose (rxn09351; gapfilling)
L-Glutamate + UDP-4-keto-pyranose <=> 2-Oxoglutarate + uridine 5''-diphospho- (rxn09354; gapfilling)
H2O + UDPglucuronate <=> H+ + UMP + D-Glucuronate 1-phosphate (rxn09355; gapfilling)
ATP + UDP-MurNAc + L-alanine-D-glutamate-meso-2,6-diaminoheptanedioate <=> ADP + Phosphate + H+ + UDP-N-acetylmuramoyl-L-alanyl-D-gamma-glutamyl-meso-2-6-diaminopimelate (rxn09358; gapfilling)
H2O + UDP-N-acetylmuramoyl-L-alanyl-D-gamma-glutamyl-meso-2,6-diaminopimelate-D-alanine <=> D-Alanine + UDP-N-acetylmuramoyl-L-alanyl-D-gamma-glutamyl-meso-2-6-diaminopimelate (rxn09359; gapfilling)
ATP + UDP-MurNAc + L-alanine-D-glutamate-meso-2,6-diaminoheptanedioate-D-alanine <=> ADP + Phosphate + H+ + UDP-N-acetylmuramoyl-L-alanyl-D-gamma-glutamyl-meso-2,6-diaminopimelate-D-alanine (rxn09360; gapfilling)
H2O + undecaprenyl phosphate-4-amino-4-formyl-L-arabinose <=> Formate + undecaprenyl phosphate-4-amino-4-deoxy-L-arabinose (rxn09363; gapfilling)
UDP-glucose + glycogen(n-1) <=> UDP + Glycogen (rxn09398; gapfilling)
6 NADPH + Acetyl-CoA + 8 H+ + 3 Malonyl-CoA <=> 2 H2O + 6 NADP + 4 CoA + 3 CO2 + octanoate (rxn09420; gapfilling)
6 NADPH + Acetyl-CoA + 9 H+ + 3 Malonyl-CoA <=> 3 H2O + 6 NADP + 3 CoA + 3 CO2 + Octanoyl-CoA (rxn09421; gapfilling)
6 NADPH + 6 H+ + 3 Malonyl-acyl-carrierprotein- + Acetyl-ACP <=> 3 H2O + 6 NADP + 3 CO2 + Octanoyl-ACP + 3 ACP (rxn09422; gapfilling)
2 NADPH + 3 H+ + Malonyl-CoA + tetracosanoate <=> H2O + 2 NADP + CoA + CO2 + hexacosanoate (rxn09423; gapfilling)
6 NADPH + 9 H+ + 3 Malonyl-CoA + ocdca <=> 3 H2O + 6 NADP + 3 CoA + 3 CO2 + tetracosanoate (rxn09424; gapfilling)
4 NADPH + 2 O2 + 4 H+ + Malonyl-acyl-carrierprotein- + Palmitoyl-ACP <=> 5 H2O + 4 NADP + CO2 + ACP + Octadecynoyl-ACP (rxn09425; gapfilling)
3 NADPH + O2 + 3 H+ + Malonyl-acyl-carrierprotein- + Palmitoyl-ACP <=> 3 H2O + 3 NADP + CO2 + ACP + Octadecenoyl-ACP (rxn09426; gapfilling)
2 NADPH + 3 H+ + Malonyl-CoA + Palmitoyl-CoA <=> H2O + 2 NADP + CoA + CO2 + strcoa (rxn09427; gapfilling)
2 NADPH + 2 H+ + Malonyl-acyl-carrierprotein- + Palmitoyl-ACP <=> H2O + 2 NADP + CO2 + ACP + Octadecanoyl-ACP (rxn09428; gapfilling)
2 NADPH + 3 H+ + Malonyl-CoA + Palmitate <=> H2O + 2 NADP + CoA + CO2 + ocdca (rxn09429; gapfilling)
3 NADPH + O2 + 2 H+ + Myristoyl-ACP + Malonyl-acyl-carrierprotein- <=> 3 H2O + 3 NADP + CO2 + ACP + Hexadecenoyl-ACP (rxn09430; gapfilling)
2 NADPH + 3 H+ + Malonyl-CoA + Myristoyl-CoA <=> H2O + 2 NADP + CoA + CO2 + Palmitoyl-CoA (rxn09431; gapfilling)
2 NADPH + H+ + Myristoyl-ACP + Malonyl-acyl-carrierprotein- <=> H2O + 2 NADP + CO2 + ACP + Palmitoyl-ACP (rxn09432; gapfilling)
2 NADPH + 3 H+ + Malonyl-CoA + Myristic acid <=> H2O + 2 NADP + CoA + CO2 + Palmitate (rxn09433; gapfilling)
3 NADPH + O2 + 2 H+ + Dodecanoyl-ACP + Malonyl-acyl-carrierprotein- <=> 3 H2O + 3 NADP + CO2 + ACP + Tetradecenoyl-ACP (rxn09434; gapfilling)
2 NADPH + 3 H+ + Malonyl-CoA + Lauroyl-CoA <=> H2O + 2 NADP + CoA + CO2 + Myristoyl-CoA (rxn09435; gapfilling)
2 NADPH + 2 H+ + Dodecanoyl-ACP + Malonyl-acyl-carrierprotein- <=> H2O + 2 NADP + CO2 + Myristoyl-ACP + ACP (rxn09436; gapfilling)
2 NADPH + 3 H+ + Malonyl-CoA + ddca <=> H2O + 2 NADP + CoA + CO2 + Myristic acid (rxn09437; gapfilling)
2 NADPH + 3 H+ + Malonyl-CoA + Decanoyl-CoA <=> H2O + 2 NADP + CoA + CO2 + Lauroyl-CoA (rxn09438; gapfilling)
2 NADPH + 2 H+ + Decanoyl-ACP + Malonyl-acyl-carrierprotein- <=> H2O + 2 NADP + CO2 + Dodecanoyl-ACP + ACP (rxn09439; gapfilling)
2 NADPH + 3 H+ + Malonyl-CoA + Decanoate <=> H2O + 2 NADP + CoA + CO2 + ddca (rxn09440; gapfilling)
2 NADPH + 3 H+ + Malonyl-CoA + Octanoyl-CoA <=> H2O + 2 NADP + CoA + CO2 + Decanoyl-CoA (rxn09441; gapfilling)
2 NADPH + 2 H+ + Octanoyl-ACP + Malonyl-acyl-carrierprotein- <=> H2O + 2 NADP + CO2 + Decanoyl-ACP + ACP (rxn09442; gapfilling)
2 NADPH + 3 H+ + Malonyl-CoA + octanoate <=> H2O + 2 NADP + CoA + CO2 + Decanoate (rxn09443; gapfilling)
ATP + CoA + octanoate <=> PPi + AMP + Octanoyl-CoA (rxn09444; gapfilling)
ATP + CoA + H+ + hexacosanoate <=> PPi + AMP + Hexacosanoyl-CoA (rxn09445; gapfilling)
ATP + CoA + tetracosanoate <=> PPi + AMP + Lignoceroyl-CoA (rxn09446; gapfilling)
ATP + CoA + H+ + octadecynoate <=> PPi + AMP + Octadecynoyl-CoA (rxn09447; gapfilling)
ATP + CoA + H+ + tetradecenoate <=> PPi + AMP + Tetradecenoyl-CoA (rxn09451; gapfilling)
ATP + CoA + ddca <=> PPi + AMP + Lauroyl-CoA (rxn09452; gapfilling)
ATP + CoA + Decanoate <=> PPi + AMP + Decanoyl-CoA (rxn09453; gapfilling)
H2O + Octadecynoyl-ACP <=> ACP + octadecynoate (rxn09454; gapfilling)
H2O + Octadecenoyl-ACP <=> ACP + octadecenoate (rxn09455; gapfilling)
NADPH + O2 + H+ + Octadecenoyl-CoA <=> 2 H2O + NADP + Octadecynoyl-CoA (rxn09457; gapfilling)
NADPH + O2 + 2 H+ + strcoa <=> 2 H2O + NADP + Octadecenoyl-CoA (rxn09458; gapfilling)
NADPH + O2 + 2 H+ + Palmitoyl-CoA <=> 2 H2O + NADP + Hexadecenoyl-CoA (rxn09459; gapfilling)
NADPH + O2 + 2 H+ + Myristoyl-CoA <=> 2 H2O + NADP + Tetradecenoyl-CoA (rxn09460; gapfilling)
NAD + (S)-3-Hydroxyhexacosyl-CoA <=> NADH + H+ + 3-Oxohexacosyl-CoA (rxn09461; gapfilling)
3 H2O + 3 NAD + 3 O2 + 3 CoA + Octanoyl-CoA <=> 3 NADH + 4 Acetyl-CoA + 3 H2O2 + 3 H+ (rxn09462; gapfilling)
3 H2O + 3 NAD + 3 O2 + 3 CoA + Lignoceroyl-CoA <=> 3 NADH + 3 Acetyl-CoA + 3 H2O2 + 3 H+ + strcoa (rxn09463; gapfilling)
8 H2O + 8 NAD + 6 O2 + 8 CoA + Octadecynoyl-CoA <=> 8 NADH + 9 Acetyl-CoA + 6 H2O2 + 9 H+ (rxn09464; gapfilling)
8 H2O + 8 NAD + NADPH + 7 O2 + 8 CoA + Octadecynoyl-CoA <=> 8 NADH + NADP + 9 Acetyl-CoA + 7 H2O2 + 8 H+ (rxn09465; gapfilling)
8 H2O + 8 NAD + 2 NADPH + 8 O2 + 8 CoA + Octadecynoyl-CoA <=> 8 NADH + 2 NADP + 9 Acetyl-CoA + 8 H2O2 + 7 H+ (rxn09466; gapfilling)
8 H2O + 8 NAD + 7 O2 + 8 CoA + Octadecenoyl-CoA <=> 8 NADH + 9 Acetyl-CoA + 7 H2O2 + 9 H+ (rxn09467; gapfilling)
8 H2O + 8 NAD + NADPH + 8 O2 + 8 CoA + Octadecenoyl-CoA <=> 8 NADH + NADP + 9 Acetyl-CoA + 8 H2O2 + 8 H+ (rxn09468; gapfilling)
7 H2O + 7 NAD + 6 O2 + 7 CoA + Hexadecenoyl-CoA <=> 7 NADH + 8 Acetyl-CoA + 6 H2O2 + 8 H+ (rxn09469; gapfilling)
7 H2O + 7 NAD + NADPH + 7 O2 + 7 CoA + Hexadecenoyl-CoA <=> 7 NADH + NADP + 8 Acetyl-CoA + 7 H2O2 + 7 H+ (rxn09470; gapfilling)
6 H2O + 6 NAD + 5 O2 + 6 CoA + Tetradecenoyl-CoA <=> 6 NADH + 7 Acetyl-CoA + 5 H2O2 + 7 H+ (rxn09471; gapfilling)
6 H2O + 6 NAD + NADPH + 6 O2 + 6 CoA + Tetradecenoyl-CoA <=> 6 NADH + NADP + 7 Acetyl-CoA + 6 H2O2 + 6 H+ (rxn09472; gapfilling)
H2O + trans-Hexacos-2-enoyl-CoA <=> (S)-3-Hydroxyhexacosyl-CoA (rxn09473; gapfilling)
O2 + Hexacosanoyl-CoA <=> H2O2 + trans-Hexacos-2-enoyl-CoA (rxn09474; gapfilling)
O2 + strcoa <=> H2O2 + (2E)-Octadecenoyl-CoA (rxn09475; gapfilling)
O2 + Palmitoyl-CoA <=> H2O2 + (2E)-Hexadecenoyl-CoA (rxn09476; gapfilling)
O2 + Myristoyl-CoA <=> H2O2 + (2E)-Tetradecenoyl-CoA (rxn09477; gapfilling)
O2 + Lauroyl-CoA <=> H2O2 + (2E)-Dodecenoyl-CoA (rxn09478; gapfilling)
O2 + Decanoyl-CoA <=> H2O2 + (2E)-Decenoyl-CoA (rxn09479; gapfilling)
CoA + 3-Oxohexacosyl-CoA <=> Acetyl-CoA + H+ + Lignoceroyl-CoA (rxn09480; gapfilling)
UTP + H+ + N-Acetyl-D-glucosamine1-phosphate <=> PPi + UDP-N-acetyl-D-galactosamine (rxn09486; gapfilling)
H2O + NADP + L-Glutamate5-semialdehyde <=> NADPH + L-Glutamate + 2 H+ (rxn09487; gapfilling)
Tetrahydrofolate + S-aminomethyldihydrolipoamide <=> NH3 + 5-10-Methylenetetrahydrofolate + Dihydrolipoamide (rxn09498; gapfilling)
ATP + D-Glucose <=> ADP + H+ + beta-D-Glucose 6-phosphate (rxn09502; gapfilling)
GDP-mannose + alpha-D-mannosyl-beta-D-mannosyl-diacylchitobiosyldiphosphodolichol <=> GDP + H+ + (alpha-D-mannosyl)2-beta-D-mannosyl-diacetylchitobiosyldiphosphodolichol (rxn09506; gapfilling)
GDP-mannose + (alpha-D-mannosyl)3-beta-D-mannosyl-diacetylchitodiphosphodolichol <=> GDP + (alpha-D-Mannosyl)4-beta-D-mannosyl-diacetylchitobiosyldiphosphodolichol (rxn09508; gapfilling)
GDP-mannose + (alpha-D-mannosyl)2-beta-D-mannosyl-diacetylchitobiosyldiphosphodolichol <=> GDP + H+ + (alpha-D-mannosyl)3-beta-D-mannosyl-diacetylchitodiphosphodolichol (rxn09509; gapfilling)
H2O + dGTP <=> Phosphate + H+ + dGDP (rxn09516; gapfilling)
H2O + dGDP <=> Phosphate + H+ + dGMP (rxn09517; gapfilling)
L-Alanine + GSH <=> Cys-Gly + 5-L-Glutamyl-L-alanine (rxn09521; gapfilling)
FADH2 + Ubiquinone-6 <=> FAD + Ubiquinol-6 (rxn09522; gapfilling)
H2O + 3',5'-Cyclic CMP <=> CMP + H+ (rxn09559; gapfilling)
GDP + GTP + H+ <=> Phosphate + GppppG (rxn09564; gapfilling)
ADP + GTP + H+ <=> Phosphate + P1-(5'-adenosyl),P4-(5'-guanosyl) tetraphosphate (rxn09565; gapfilling)
NAD + GSH + Formaldehyde <=> NADH + H+ + S-Formylglutathione (rxn09567; gapfilling)
0.5 O2 + 2-Octaprenylphenol (5 repeating units) <=> 2-Octaprenyl-6-hydroxyphenol (5 repeating units) (rxn09568; gapfilling)
0.5 O2 + 2-Octaprenyl-6-methoxyphenol (5 repeating units) <=> 2-Octaprenyl-6-methoxy-1,4-benzoquinol (5 repeating units) (rxn09570; gapfilling)
0.5 O2 + 2-Octaprenyl3-methyl-6-methoxy-1,4-benzoquinol (5 repeating units) <=> 2-Octaprenyl-3-methyl-5-hydroxy-6-methoxy-1,4-benzoquinol (5 repeating units) (rxn09571; gapfilling)
S-Adenosyl-L-methionine + 2-Octaprenyl-6-methoxy-1,4-benzoquinol (5 repeating units) <=> S-Adenosyl-homocysteine + H+ + 2-Octaprenyl3-methyl-6-methoxy-1,4-benzoquinol (5 repeating units) (rxn09572; gapfilling)
S-Adenosyl-L-methionine + 2-Octaprenyl-6-hydroxyphenol (5 repeating units) <=> S-Adenosyl-homocysteine + H+ + 2-Octaprenyl-6-methoxyphenol (5 repeating units) (rxn09573; gapfilling)
S-Adenosyl-L-methionine + 2-Octaprenyl-3-methyl-5-hydroxy-6-methoxy-1,4-benzoquinol (5 repeating units) <=> S-Adenosyl-homocysteine + H+ + Ubiquinol-6 (rxn09575; gapfilling)
ATP + Phytosphingosine <=> ADP + Phytosphingosine 1-phosphate (rxn09578; gapfilling)
H2O + Phytosphingosine 1-phosphate <=> Phosphate + H+ + Phytosphingosine (rxn09579; gapfilling)
Phytosphingosine 1-phosphate <=> H+ + Phosphoethanolamine + 2-Hydroxy-hexadecanal (rxn09581; gapfilling)
NADPH + O2 + H+ + Ceramide-2 Phytosphingosine:n-C26:0) <=> H2O + NADP + Ceramide-3 Phytosphingosine:n-C26:0OH) (rxn09600; gapfilling)
NADPH + O2 + H+ + Ceramide-2 Phytosphingosine:n-C24:0) <=> H2O + NADP + Ceramide-3 Phytosphingosine:n-C24:0OH) (rxn09601; gapfilling)
Phytosphingosine + Hexacosanoyl-CoA <=> CoA + 2 H+ + Ceramide-2 Phytosphingosine:n-C26:0) (rxn09602; gapfilling)
Phytosphingosine + Lignoceroyl-CoA <=> CoA + H+ + Ceramide-2 Phytosphingosine:n-C24:0) (rxn09603; gapfilling)
NADPH + O2 + H+ + Ceramide-1 Sphinganine:n-C26:0) <=> H2O + NADP + Ceramide-2' Sphinganine:n-C26:0OH) (rxn09604; gapfilling)
NADPH + O2 + H+ + Ceramide-1 Sphinganine:n-C24:0) <=> H2O + NADP + Ceramide-2' Sphinganine:n-C24:0OH) (rxn09605; gapfilling)
Sphinganine + Hexacosanoyl-CoA <=> CoA + 2 H+ + Ceramide-1 Sphinganine:n-C26:0) (rxn09606; gapfilling)
Sphinganine + Lignoceroyl-CoA <=> CoA + H+ + Ceramide-1 Sphinganine:n-C24:0) (rxn09607; gapfilling)
NADPH + O2 + H+ + Ceramide-1 Sphinganine:n-C26:0) <=> H2O + NADP + Ceramide-2 Phytosphingosine:n-C26:0) (rxn09608; gapfilling)
NADPH + O2 + H+ + Ceramide-1 Sphinganine:n-C24:0) <=> H2O + NADP + Ceramide-2 Phytosphingosine:n-C24:0) (rxn09609; gapfilling)
GTP + Mevalonic acid <=> GDP + H+ + 5-phosphomevalonate (rxn09615; gapfilling)
O2 + S-Adenosyl-L-methionine + Zymosterol <=> 2 H2O + S-Adenosyl-homocysteine + H+ + 5,7,22,24(28)-Ergostatetraenol (rxn09619; gapfilling)
3 NADPH + 3 O2 + 2 H+ + 4,4-dimethylzymosterol <=> 4 H2O + 3 NADP + intermediate-methylzymosterol-I (rxn09622; gapfilling)
NADPH + H+ + zymosterol intermediate 2 <=> NADP + Zymosterol (rxn09623; gapfilling)
NAD + intermediate-methylzymosterol-I <=> NADH + CO2 + intermediate-methylzymosterol-II (rxn09626; gapfilling)
NADPH + H+ + 4,4-dimethylcholesta-8,14,24-trienol <=> NADP + 4,4-dimethylzymosterol (rxn09629; gapfilling)
2 H2O + TPP <=> 2 Phosphate + 2 H+ + Thiamin (rxn09632; gapfilling)
ATP + NADH + H+ + L-2-Aminoadipate <=> NAD + PPi + AMP + Allysine (rxn09637; gapfilling)
ATP + NADPH + H+ + L-2-Aminoadipate <=> NADP + PPi + AMP + Allysine (rxn09638; gapfilling)
H2O + O2 + N1-Acetylspermidine <=> H2O2 + 3-Aminopropanal + N-Acetylputrescine (rxn09878; gapfilling)
Acetyl-CoA + Spermine <=> CoA + H+ + N1-Acetylspermine (rxn09880; gapfilling)
O-Acetyl-L-serine + Selenide <=> Acetate + H+ + L-Selenocysteine (rxn09886; gapfilling)
2,3-Dihydroxy-3-methylvalerate <=> H2O + (R)-2-Oxo-3-methylpentanoate (rxn09889; gapfilling)
H2O + NAD + L-Isoleucine <=> NADH + NH3 + H+ + (R)-2-Oxo-3-methylpentanoate (rxn09896; gapfilling)
ATP + 2 L-Threonine <=> ADP + Phosphate + H+ + Thr-Thr (rxn09898; gapfilling)
ATP + L-Alanine + L-Valine <=> ADP + Phosphate + H+ + Ala-Val (rxn09899; gapfilling)
ATP + L-Serine + L-Valine <=> ADP + Phosphate + H+ + Ser-Val (rxn09900; gapfilling)
ATP + Glycine + L-Leucine <=> ADP + Phosphate + H+ + Gly-Leu (rxn09901; gapfilling)
ATP + L-Serine + L-Leucine <=> ADP + Phosphate + H+ + Ser-Leu (rxn09902; gapfilling)
ATP + L-Alanine + L-Leucine <=> ADP + Phosphate + H+ + Ala-Leu (rxn09903; gapfilling)
ATP + L-Leucine + L-Threonine <=> ADP + Phosphate + H+ + Thr-Leu (rxn09904; gapfilling)
ATP + L-Alanine + L-Isoleucine <=> ADP + Phosphate + H+ + Ala-Ile (rxn09905; gapfilling)
ATP + L-Serine + L-Isoleucine <=> ADP + Phosphate + H+ + Ser-Ile (rxn09906; gapfilling)
ATP + Glycine + L-Methionine <=> ADP + Phosphate + H+ + Gly-Met (rxn09907; gapfilling)
ATP + Glycine + L-Alanine <=> ADP + Phosphate + H+ + L-alanylglycine (rxn09908; gapfilling)
ATP + L-Alanine + L-Methionine <=> ADP + Phosphate + H+ + Ala-Met (rxn09909; gapfilling)
ATP + L-Serine + L-Methionine <=> ADP + Phosphate + H+ + Ser-Met (rxn09910; gapfilling)
ATP + L-Methionine + L-Threonine <=> ADP + Phosphate + H+ + Thr-Met (rxn09911; gapfilling)
ATP + 2 L-Methionine <=> ADP + Phosphate + H+ + Met-Met (rxn09912; gapfilling)
ATP + Glycine + L-Phenylalanine <=> ADP + Phosphate + H+ + Gly-Phe (rxn09913; gapfilling)
ATP + L-Alanine + L-Phenylalanine <=> ADP + Phosphate + H+ + Ala-Phe (rxn09914; gapfilling)
ATP + L-Serine + L-Phenylalanine <=> ADP + Phosphate + H+ + Ser-Phe (rxn09915; gapfilling)
ATP + L-Phenylalanine + L-Threonine <=> ADP + Phosphate + H+ + Thr-Phe (rxn09916; gapfilling)
ATP + L-Methionine + L-Phenylalanine <=> ADP + Phosphate + H+ + Met-Phe (rxn09917; gapfilling)
ATP + Glycine + L-Tyrosine <=> ADP + Phosphate + H+ + Gly-Tyr (rxn09918; gapfilling)
ATP + Glycine + L-Serine <=> ADP + Phosphate + H+ + L-Serylglycine (rxn09919; gapfilling)
ATP + L-Alanine + L-Tyrosine <=> ADP + Phosphate + H+ + Ala-Tyr (rxn09920; gapfilling)
ATP + L-Serine + L-Tyrosine <=> ADP + Phosphate + H+ + Ser-Tyr (rxn09921; gapfilling)
ATP + L-Methionine + L-Tyrosine <=> ADP + Phosphate + H+ + Met-Tyr (rxn09922; gapfilling)
ATP + L-Alanine + L-Tryptophan <=> ADP + Phosphate + H+ + Ala-Trp (rxn09923; gapfilling)
ATP + L-Serine + L-Tryptophan <=> ADP + Phosphate + H+ + Ser-Trp (rxn09924; gapfilling)
ATP + Glycine + L-Glutamine <=> ADP + Phosphate + H+ + Gly-Gln (rxn09925; gapfilling)
ATP + L-Alanine + L-Glutamine <=> ADP + Phosphate + H+ + Ala-Gln (rxn09926; gapfilling)
ATP + L-Glutamine + L-Serine <=> ADP + Phosphate + H+ + Ser-Gln (rxn09927; gapfilling)
ATP + L-Glutamine + L-Threonine <=> ADP + Phosphate + H+ + Thr-Gln (rxn09928; gapfilling)
ATP + L-Alanine + L-Asparagine <=> ADP + Phosphate + H+ + Ala-Asn (rxn09929; gapfilling)
ATP + Glycine + L-Threonine <=> ADP + Phosphate + H+ + Thr-Gly (rxn09930; gapfilling)
ATP + L-Alanine + L-Histidine <=> ADP + Phosphate + Ala-His (rxn09931; gapfilling)
ATP + L-Serine + L-Histidine <=> ADP + Phosphate + H+ + Ser-His (rxn09932; gapfilling)
ATP + L-Methionine + L-Histidine <=> ADP + Phosphate + H+ + Met-His (rxn09933; gapfilling)
ATP + L-Alanine + L-Serine <=> ADP + Phosphate + H+ + Ser-Ala (rxn09935; gapfilling)
ATP + L-Alanine + L-Serine <=> ADP + Phosphate + H+ + Ala-Ser (rxn09936; gapfilling)
ATP + 2 L-Serine <=> ADP + Phosphate + H+ + Ser-Ser (rxn09937; gapfilling)
ATP + Glycine + L-Cysteine <=> ADP + Phosphate + H+ + Gly-Cys (rxn09938; gapfilling)
trdrd + L-methionine R-oxide <=> H2O + L-Methionine + trdox (rxn09940; gapfilling)
H2O2 + L-Methionine <=> H2O + L-methionine R-oxide (rxn09941; gapfilling)
H2O2 + L-Methionine <=> H2O + L-Methionine S-oxide (rxn09942; gapfilling)
MTTL + O-Succinyl-L-homoserine <=> Succinate + L-Methionine + H+ (rxn09948; gapfilling)
2 Acetyl-CoA + Spermine <=> 2 CoA + 2 H+ + N1,N12-Diacetylspermine (rxn09949; gapfilling)
L-Aspartate + 4-methylthio 2-oxobutyrate <=> Oxaloacetate + L-Methionine (rxn09950; gapfilling)
H2O + NAD + Pentadecanal <=> NADH + 2 H+ + pentadecanoate (C15:0) (rxn09961; gapfilling)
H2O + Phytate <=> Phosphate + Inositol 1,3,4,5,6-pentakisphosphate (rxn09991; gapfilling)
Heme + 2 L-Cysteine <=> C15817 (rxn10001; gapfilling)
CTP + L-Cysteine + 4-phosphopantothenate <=> Phosphate + H+ + CDP + (R)-4'-Phosphopantothenoyl-L-cysteine (rxn10003; gapfilling)
L-Glutamine + H+ + ribose-5-phosphate + Glyceraldehyde3-phosphate <=> Pyridoxal phosphate + unknown 2 (rxn10005; gapfilling)
Fe+2 + Sirochlorin <=> 3 H+ + Siroheme (rxn10007; gapfilling)
ATP + CoA + Fatty acid (Iso-C16:1) <=> PPi + AMP + Iso-C16:1 CoA (rxn10019; gapfilling)
ATP + CoA + Fatty acid (Anteiso-C17:1) <=> PPi + AMP + Anteiso-C17:1 CoA (rxn10020; gapfilling)
ATP + CoA + Fatty acid (Iso-C17:1) <=> PPi + AMP + Iso-C17:1 CoA (rxn10021; gapfilling)
11 NADPH + 16 H+ + 6 Malonyl-CoA + 2-Methylbutyryl-CoA <=> 5 H2O + 11 NADP + 7 CoA + 6 CO2 + Fatty acid (Anteiso-C17:1) (rxn10026; gapfilling)
15 NADPH + Acetyl-CoA + 22 H+ + 8 Malonyl-CoA <=> 7 H2O + 15 NADP + 9 CoA + 8 CO2 + octadecenoate (rxn10030; gapfilling)
11 NADPH + 16 H+ + 6 Malonyl-CoA + Isobutyryl-CoA <=> 5 H2O + 11 NADP + 7 CoA + 6 CO2 + Fatty acid (Iso-C16:1) (rxn10034; gapfilling)
13 NADPH + Acetyl-CoA + 19 H+ + 7 Malonyl-CoA <=> 6 H2O + 13 NADP + 8 CoA + 7 CO2 + hexadecenoate (rxn10036; gapfilling)
11 NADPH + 16 H+ + 6 Malonyl-CoA + Isovaleryl-CoA <=> 5 H2O + 11 NADP + 7 CoA + 6 CO2 + Fatty acid (Iso-C17:1) (rxn10038; gapfilling)
O2 + hemeO <=> H2O + hemeA (rxn10048; gapfilling)
ATP + Deoxyinosine <=> ADP + H+ + dIMP (rxn10055; gapfilling)
NAD + GTP <=> NADP + GDP + H+ (rxn10056; gapfilling)
NAD + dATP <=> NADP + H+ + dADP (rxn10057; gapfilling)
NAD + dGTP <=> NADP + H+ + dGDP (rxn10058; gapfilling)
NAD + dCTP <=> NADP + H+ + dCDP (rxn10059; gapfilling)
FAD + Choline <=> Betaine aldehyde + FADH2 (rxn10062; gapfilling)
H2O + NAD + FAD + Butyryl-CoA <=> NADH + H+ + Acetoacetyl-CoA + FADH2 (rxn10074; gapfilling)
Undecaprenyl-diphospho N-acetylglucosamine-N-acetylmannosaminuronate-N-acetamido-4,6-dideoxy-D-galactose <=> H+ + Bactoprenyl diphosphate + Enterobacterial common antigen polysaccharide (Ecoli) (rxn10078; gapfilling)
2 UDP-glucose + 2 CDPethanolamine + 3 CMP-KDO + kdo2-lipid a + 3 ADP-L-glycero-D-manno-heptose <=> 3 ADP + 2 UDP + 3 CMP + 3 H+ + 2 CDP + lipopolysaccharide (Ecoli) (rxn10088; gapfilling)
NADPH + Dodecanoyl-ACP + Malonyl-acyl-carrierprotein- <=> NADP + CO2 + HMA + ACP (rxn10100; gapfilling)
2 NADH + Acetyl-CoA + 2 H+ <=> 2 NAD + CoA + Ethanol (rxn10139; gapfilling)
ATP + L-Lysine + Phosphatidylglycerol dihexadecanoyl <=> PPi + AMP + Palmitoyllysylphophatidylglycerol (rxn10325; gapfilling)
ATP + L-Lysine + Phosphatidylglycerol ditetradecanoyl <=> PPi + AMP + Myristoyllysylphophatidylglycerol (rxn10326; gapfilling)
ATP + L-Lysine + Phosphatidylglycerol dioctadecanoyl <=> PPi + AMP + Stearoyllysylphophatidylglycerol (rxn10327; gapfilling)
ATP + L-Lysine + Diisoheptadecanoylphosphatidylglycerol <=> PPi + AMP + Isoheptadecanoyllysylphophatidylglycerol (rxn10328; gapfilling)
ATP + L-Lysine + Dianteisoheptadecanoylphosphatidylglycerol <=> PPi + AMP + Anteisoheptadecanoyllysylphophatidylglycerol (rxn10329; gapfilling)
ATP + L-Lysine + Diisotetradecanoylphosphatidylglycerol <=> PPi + AMP + Isotetradecanoyllysylphophatidylglycerol (rxn10330; gapfilling)
ATP + L-Lysine + Diisopentadecanoylphosphatidylglycerol <=> PPi + AMP + Isopentadecanoyllysylphophatidylglycerol (rxn10331; gapfilling)
ATP + L-Lysine + Dianteisopentadecanoylphosphatidylglycerol <=> PPi + AMP + Anteisopentadecanoyllysylphophatidylglycerol (rxn10332; gapfilling)
ATP + L-Lysine + Diisohexadecanoylphosphatidylglycerol <=> PPi + AMP + Isohexadecanoyllysylphophatidylglycerol (rxn10333; gapfilling)
Phosphate + branching glycogen <=> Glucose-1-phosphate + glycogen(n-1)branch (rxn10363; gapfilling)
10-Formyltetrahydrofolate + uridine 5''-diphospho- <=> Tetrahydrofolate + uridine 5''-diphospho-one (rxn10381; gapfilling)
Undecaprenylphosphate + uridine 5''-diphospho-one <=> UDP + H+ + undecaprenyl phosphate-4-amino-4-formyl-L-arabinose (rxn10382; gapfilling)
GTP + L-Lactate <=> GDP + H+ + 2-phospho-L-lactate (rxn10420; gapfilling)
Riboflavin <=> 5-hydroxybenzimidazole + unknown riboflavin degradation product (rxn10423; gapfilling)
NADH + H+ + L-Cysteine + 7-oxoheptanoic acid <=> NAD + L-Serine + 7-mercaptoheptanoic acid (rxn10424; gapfilling)
dATP + dAMP <=> 2 dADP (rxn10427; gapfilling)
Adenosylcobinamide-GDP + N1-(alpha-D-ribosyl)-5-hydroxybenzimidazole <=> H+ + GMP + Adenosylcobalamin-HBI (rxn10429; gapfilling)
H2O + Acetyl-CoA + 2-oxohexanedioic acid <=> CoA + H+ + (R)-(homo)2citrate (rxn10433; gapfilling)
Acetyl-CoA + 2-Oxoglutarate <=> CoA + H+ + trans-homoaconitate (rxn10434; gapfilling)
H2O + Acetyl-CoA + 2-oxoheptanedioic acid <=> CoA + H+ + (R)-(homo)3citrate (rxn10435; gapfilling)
H2O + Acetyl-CoA + 2-oxooctanedioic acid <=> Glycerate + Pimeloyl-CoA (rxn10436; gapfilling)
H+ + 2-oxooctanedioic acid <=> CO2 + 7-oxoheptanoic acid (rxn10437; gapfilling)
H+ + 2,3-O-phytanyl-sn-glycero-1-phosphoserine <=> CO2 + 2,3-O-phytanyl-sn-glycero-1-phosphoethanolamine (rxn10440; gapfilling)
8 NADPH + 8 H+ + 2,3-di-O-geranyl-sn-glycerol-1-phospho-3'-sn-glycerol <=> 8 NADP + 2,3-di-O-phytanyl-sn-glycerol-1-phospho-3'-sn-glycerol (rxn10441; gapfilling)
Acetyl-CoA + L-beta-Lysine <=> CoA + H+ + N-epsilon-acetyl-beta-lysine (rxn10445; gapfilling)
Glycerol-3-phosphate + CDP-2,3-digeranylgeranyl-sn-glycerol <=> CMP + H+ + 2,3-di-O-geranyl-sn-glycerol-1-phospho-3'-sn-glycerol phosphate (rxn10454; gapfilling)
Glycerol-3-phosphate + CDP-2-O-(3'-hydroxy)geranyl-3-O-geranyl-sn-glycerol <=> CMP + H+ + 2-O-(3'-hydroxy)geranyl-3-O-geranyl-sn-glycerol-1-phospho-3'-sn-glycerol phosphate (rxn10455; gapfilling)
CTP + H+ + digeranylgeranylglyceryl phosphate <=> PPi + CDP-2,3-digeranylgeranyl-sn-glycerol (rxn10456; gapfilling)
ATP + coenzyme ferredoxin 420-2 (oxidized) <=> PPi + coenzyme F390 (adenosine) (rxn10466; gapfilling)
GTP + coenzyme ferredoxin 420-2 (oxidized) <=> PPi + coenzyme F390 (guanosine) (rxn10467; gapfilling)
H2O + cis-Homoaconitate <=> threo-isohomocitrate (rxn10472; gapfilling)
H2O + Acetyl-CoA + 2 ferredoxin (oxidized) 2[4Fe-4S] + tetrahydrosarcinapterin <=> CoA + CO2 + 2 H+ + 2 ferredoxin (reduced) 2[4Fe-4S] + N5-methyl-tetrahydrosarcinapterin (rxn10478; gapfilling)
H2O + sulfoethylcysteine <=> NH3 + Pyruvate + CoM (rxn10479; gapfilling)
NADH + 2 Cob(II)yrinate diamide <=> NAD + 2 Cob(I)yrinate diamide (rxn10482; gapfilling)
H2O + 2 ATP + 2 L-Glutamine + Cobyrinate <=> 2 ADP + PPi + 2 L-Glutamate + H+ + Cob(II)yrinate diamide (rxn10483; gapfilling)
H2O + 2,3-di-O-geranyl-sn-glycerol-1-phospho-3'-sn-glycerol phosphate <=> Phosphate + 2,3-di-O-geranyl-sn-glycerol-1-phospho-3'-sn-glycerol (rxn10487; gapfilling)
H2O + 2-O-(3'-hydroxy)geranyl-3-O-geranyl-sn-glycerol-1-phospho-3'-sn-glycerol phosphate <=> Phosphate + 2-O-(3'-hydroxy)geranyl-3-O-geranyl-sn-glycerol-1-phospho-3'-sn-glycerol (rxn10488; gapfilling)
S-Dihydroorotate + coenzyme ferredoxin 420-2 (oxidized) <=> Orotate + coenzyme ferredoxin 420-2 (reduced) (rxn10489; gapfilling)
3,7-dideoxy-D-threo-hepto-2,6-diulosonate <=> 5-Dehydroquinate (rxn10492; gapfilling)
NADH + H+ + 6-deoxy-5-ketofructose 1-phosphate <=> NAD + 6-deoxy-5-ketomannitol 1-phosphate (rxn10493; gapfilling)
NADH + H+ + 4,5-diketo-6-deoxyfructose 1-phosphate <=> NAD + 6-deoxy-5-ketofructose 1-phosphate (rxn10494; gapfilling)
(CH3)2NH + CoM <=> Methyl CoM + monomethylamine (rxn10496; gapfilling)
H2O + 2 NADP + p-hydroxyphenylpyruvate + 4--1-D-Ribitylamino-5-aminouracil <=> 2 NADPH + NH3 + 2 H+ + Oxalate + 7,8-didemethyl-8-hydroxy-5-deazariboflavin (rxn10499; gapfilling)
NADH + H+ + coenzyme F430 precursor 2 <=> NAD + coenzyme f430 precursor 3 (rxn10510; gapfilling)
coenzyme f430 precursor 3 <=> 15,17-seco-F430-17-acid (rxn10511; gapfilling)
O2 + 2 coenzyme ferredoxin 420-2 (reduced) <=> 2 H2O + 2 coenzyme ferredoxin 420-2 (oxidized) (rxn10514; gapfilling)
coenzyme ferredoxin 420-2 (reduced) + methenyl-tetrahydrosarcinapterin <=> H+ + coenzyme ferredoxin 420-2 (oxidized) + N5,N10-methylene-5,6,7,8-tetrahydromethanopterin (rxn10515; gapfilling)
coenzyme ferredoxin 420-2 (reduced) + N5,N10-methylene-5,6,7,8-tetrahydromethanopterin <=> coenzyme ferredoxin 420-2 (oxidized) + N5-methyl-tetrahydrosarcinapterin (rxn10516; gapfilling)
NADPH + H+ + coenzyme ferredoxin 420-2 (oxidized) <=> NADP + coenzyme ferredoxin 420-2 (reduced) (rxn10518; gapfilling)
H2 + coenzyme ferredoxin 420-2 (oxidized) <=> coenzyme ferredoxin 420-2 (reduced) (rxn10519; gapfilling)
CO2 + H+ + 2 ferredoxin (reduced) 2[4Fe-4S] + methanofuran b <=> H2O + 2 ferredoxin (oxidized) 2[4Fe-4S] + formylmethanofuran b (rxn10521; gapfilling)
H+ + formylmethanofuran b + tetrahydrosarcinapterin <=> formyltetrahydrosarcinapterin + methanofuran b (rxn10522; gapfilling)
Isopentenyldiphosphate + 3-hydroxy-farnesyl diphosphate <=> PPi + 3-hydroxy-geranylgeranyl diphosphate (rxn10523; gapfilling)
D-glucose-6-phosphate + coenzyme ferredoxin 420-2 (oxidized) <=> 6-phospho-D-glucono-1-5-lactone + coenzyme ferredoxin 420-2 (reduced) (rxn10524; gapfilling)
L-Glutamate + GTP + coenzyme ferredoxin 420-0 <=> Phosphate + GDP + H+ + coenzyme ferredoxin 420-1 (rxn10525; gapfilling)
L-Glutamate + GTP + coenzyme ferredoxin 420-1 <=> Phosphate + GDP + H+ + coenzyme ferredoxin 420-2 (oxidized) (rxn10526; gapfilling)
L-Glutamate + GTP + coenzyme ferredoxin 420-2 (oxidized) <=> Phosphate + GDP + H+ + coenzyme ferredoxin 420-3 (rxn10527; gapfilling)

These steps belong to the pathway Other reactions. (part 8 of 10)